A lipid-related gene of Arabidopsis thaliana (LIPID MAPS Proteome Database).

EC Number: 6.2.1.-
Function: May act as an acid--thiol ligase that activates carboxylic acids by forming acyl-CoAs. {ECO:0000250}.
Similarity: Belongs to the ATP-dependent AMP-binding enzyme family. {ECO:0000305}.
Tissue Specificity: Expressed at low levels in roots. {ECO:0000269 PubMed:12805634}.
BioCyc pathways: benzoate biosynthesis I (CoA-dependent, beta-oxidative); benzoate degradation II (aerobic and anaerobic); isoleucine biosynthesis I; isoleucine biosynthesis I (from threonine)
GO function: ligase activity (IEA)
GO process: fatty acid metabolic process (IEA)
Domains: AMP-binding enzyme C-terminal domain; AMP-binding, conserved site; AMP-dependent synthetase/ligase

Together, these records describe AT1G21530, probable acyl-activating enzyme 10 (Arabidopsis thaliana).